KLHL30 (Homo sapiens): relations recorded in Comparative Toxicogenomics Database

KLHL30 is affected by N(alpha)-methyl-L-tryptophan [PMID 31054353]; Nor-9-carboxy-delta9-THC [PMID 30521419]; S-(1,2-dichlorovinyl)-L-cysteine [PMID 35811015]; aristolochic acid A [PMID 33212167]; benzo[a]pyrene [PMID 27901495]; cisplatin [PMID 27392435]; deoxynivalenol [PMID 26763390]; doxorubicin [PMID 25896364, 29803840]; formaldehyde [PMID 28937961]; lipopolysaccharide [PMID 35811015]; niclosamide [PMID 36318118]; paracetamol [PMID 22230336]; propanal [PMID 26079696]; triclosan [PMID 30510588]; valproic acid [PMID 29154799].